Ornithine
Rattus norvegicus, Comparative Toxicogenomics Database, MeSH D009952

Interactions in context:
- [bafilomycin A1 co-treated with EGF protein] results in decreased abundance of Ornithine (PMID 22689575)
- Cycloheximide inhibits the reaction [[bafilomycin A1 co-treated with EGF protein] results in decreased abundance of Ornithine] (PMID 22689575)

Effects on cell and tissue processes:
- [Saccharin affects amine metabolic process] which results in decreased abundance of Ornithine, in Feces (PMID 35588986)
- [Saccharin affects amine metabolic process] which results in decreased abundance of Ornithine, in Plasma (PMID 35588986)
- [Benzo(a)pyrene affects amino acid metabolic process] which results in increased abundance of Ornithine, in Lung (PMID 36736873)
- [Tetrachlorodibenzodioxin affects cellular metabolic process] which results in increased secretion of Ornithine, in Kidney Tubules, Proximal, Epithelial Cells (PMID 33387578)
- [colistinmethanesulfonic acid affects ornithine metabolic process] which results in decreased abundance of Ornithine, in Kidney (PMID 35189178)
- [colistinmethanesulfonic acid affects ornithine metabolic process] which results in decreased abundance of Ornithine, in Liver (PMID 35189178)
